The Chromatophore Protein Entry System (CPES) Family (TC 9.C.18)
============================================================

Transporter Classification Database family. Class 9: Incompletely Characterized Transport Systems; subclass 9.C: Functionally characterized transporters lacking identified sequences.

The Chromatophore Protein Entry System (CPES) Family Paulinella chromatophora is a cercozoan amoeba that contains 'chromatophores,' which are photosynthetic inclusions of cyanobacterial origin. The discovery that chromatophores evolved independently of plastids, underwent major genome reduction, and transferred genes to the host nucleus about ~100 M years ago, has highlighted P. chromatophora as a model to infer early steps in the evolution of photosynthetic organelles (Nowack et al. 2011Oberleitner et al. 2020). At least one-third of the chromatophore proteome consists of nucleus-encoded (NE) proteins that are imported across the chromatophore double envelope membranes (Archibald 2017). Protein import of nuclearly encoded genes into the compartment derived from the bacterial endosymbiont is poorly characterized (Nowack and Grossman 2012). Two photosynthesis-related genes (psaI and csos4A) are encoded by both the nuclear and chromatophore genomes (Zhang et al. 2017). Chromatophore-targeted proteins exceeding 250 aas carry a conserved N-terminal extension, presumably involved in protein targeting, termed the chromatophore transit peptide (crTP). Short imported proteins do not carry discernable targeting signals (Singer et al. 2017). To explore whether the import of proteins is accompanied by their N-terminal processing, Oberleitner et al. 2022 identified the N-termini of 208 chromatophore-localized proteins by a mass spectrometry-based approach. This study revealed extensive N-terminal acetylation and proteolytic processing in both NE and chromatophore-encoded (CE) fractions of the chromatophore proteome. Mature N-termini of 37 crTP-carrying proteins were identified, of which 30 were cleaved in a common processing region. Only the N-terminal approximately 50 aas (part 1) become cleaved upon import. This part contains a conserved adaptor protein-1 complex-binding motif known to mediate protein sorting at the trans-Golgi network followed by a predicted TMS, implying that part 1 anchors the protein co-translationally in the endoplasmic reticulum and mediates trafficking to the chromatophore via the Golgi. The C-terminal part 2 contains conserved secondary structural elements, remains attached to the mature proteins, and might mediate translocation across the chromatophore inner membrane. Short imported proteins remain largely unprocessed. Thus, N-terminal processing of proteins encoded in an evolutionary-early-stage organelle and suggests host-derived posttranslationally acting factors involved in regulation of the CE chromatophore proteome (Oberleitner et al. 2022).